Drug: Human antithrombin III, freeze-dried concentrated
KEGG drug D08795
Also called: Neuart (TN)

Efficacy:
- Anticoagulant

Class:
- Blood modifier agent
- DG01950  Antithrombotic agent
- DG01709  Heparin anticoagulant
- DG03285  Antithrombin

Classification:
- Anatomical Therapeutic Chemical (ATC) classification > B BLOOD AND BLOOD FORMING ORGANS > B01 ANTITHROMBOTIC AGENTS > B01A ANTITHROMBOTIC AGENTS > B01AB Heparin group > B01AB02 Antithrombin III
- USP drug classification > Blood Products and Modifiers > Blood Component Deficiency/ Replacement > Antithrombin III (human)
- Therapeutic category of drugs in Japan > 6  Agents against pathologic organisms and parasites > 63  Biological preparations > 634  Human blood preparations > 6343  Plasma preparations
- Drug groups > Blood modifier agent > DG01950  Antithrombotic agent > DG01709  Heparin anticoagulant > DG03285  Antithrombin

Comment:
- Recombinant human antithrombin
- Therapeutic category: 6343
- ATC code: B01AB02
- Product: D08795<JP>

Cross-references:
- PubChem: 96025478
